IDH1 (Homo sapiens): relations recorded in Recon X
The pairs below are inferred automatically from reactions and complexes. Any citations are for those, not for the pair itself.

IDH1 catalyses a step that follows the step catalysed by AACS [PMID 1735445, 1988962, 2355017, 6361812, 7892212, 12623130]; AANAT [PMID 1735445, 1988962, 2355017, 6361812, 7892212, 8661026]; ABAT [PMID 7721088, 9866202, 10407778, 15304357, 16489927]; ACAA1 [PMID 1735445, 1988962, 2355017, 6361812, 7892212]; ACAT2 [PMID 1735445, 1988962, 2355017, 6361812, 7892212]; ACO1 [PMID 1946430, 2172968, 8041788, 8087205, 9866202, 10419470 and 8 more]; ACO2 [PMID 8087205, 9630632, 9866202, 15173171, 16489927]; ACOT12 [PMID 1735445, 1988962, 2355017, 6109001, 6361812, 7892212 and 2 more]; ACOT6 [PMID 1735445, 1988962, 2355017, 6361812, 7892212, 9153233 and 9 more]; ACOX1 [PMID 1735445, 1988962, 2355017, 6361812, 7892212]; ACP2 [PMID 1735445, 1988962, 2355017, 3741411, 6361812, 6884990 and 5 more]; ACP3 [PMID 1735445, 1988962, 2355017, 3741411, 6361812, 6884990 and 5 more]; ACP5 [PMID 1735445, 1988962, 2355017, 3741411, 6361812, 6884990 and 5 more]; ACP6 [PMID 1735445, 1988962, 2355017, 3741411, 6361812, 6884990 and 5 more]; ACSL1 [PMID 1735445, 1988962, 2355017, 6361812, 7892212, 9784915 and 2 more]; ACSL3 [PMID 1735445, 1988962, 2355017, 6361812, 7892212, 9784915 and 2 more]; ACSL4 [PMID 1735445, 1988962, 2355017, 6361812, 7892212, 9784915 and 2 more]; ACSL5 [PMID 1735445, 1988962, 2355017, 6361812, 7892212, 9784915 and 1 more]; AGPAT1 [PMID 1735445, 1988962, 2355017, 6361812, 7892212]; AGPAT2 [PMID 1735445, 1988962, 2355017, 6361812, 7892212]; AGPAT4 [PMID 1735445, 1988962, 2355017, 6361812, 7892212]; AGPAT5 [PMID 1735445, 1988962, 2355017, 6361812, 7892212]; ALDH1A3 [PMID 1735445, 1988962, 2355017, 6361812, 6884990, 7892212 and 1 more]; ALDH1B1 [PMID 9866202, 10521434, 16489927]; ALDH2 [PMID 9866202, 10521434, 16489927].
IDH1 catalyses a step that follows the step catalysed by ALDH3A1 [PMID 1735445, 1988962, 2355017, 6361812, 6884990, 7892212 and 1 more]; ALDH3A2 [PMID 9866202, 10521434, 16489927]; ALDH3B1 [PMID 1735445, 1988962, 2355017, 6361812, 6884990, 7892212 and 1 more]; ALDH3B2 [PMID 1735445, 1988962, 2355017, 6361812, 6884990, 7892212 and 1 more]; ALDH4A1 [PMID 454616, 2088925, 9866202, 15663181, 16489927]; ALDH7A1 [PMID 9866202, 10521434, 16489927]; ALDH9A1 [PMID 9866202, 10521434, 16489927]; ALDOB [PMID 1735445, 1988962, 2355017, 6361812, 7892212]; ALDOC [PMID 1735445, 1988962, 2355017, 6361812, 7892212]; ALPG [PMID 1735445, 1988962, 2355017, 3741411, 6361812, 6884990 and 5 more]; ALPI [PMID 1735445, 1988962, 2355017, 3741411, 6361812, 6884990 and 5 more]; ALPL [PMID 1735445, 1988962, 2355017, 3741411, 6361812, 6884990 and 5 more]; ALPP [PMID 1735445, 1988962, 2355017, 3741411, 6361812, 6884990 and 5 more]; BAAT [PMID 1735445, 1988962, 2355017, 6361812, 7892212, 9153233 and 11 more]; BBOX1 [PMID 1735445, 1988962, 2355017, 6361812, 7892212, 9753662]; BCAT2 [PMID 6933702, 9165094, 9866202, 16489927]; CFAP410 [PMID 1735445, 1988962, 2355017, 6361812, 7892212]; CHAT [PMID 1735445, 1988962, 2355017, 6361812, 7892212, 10861222]; COASY [PMID 1735445, 1988962, 2355017, 6361812, 7892212]; CPT1A [PMID 44, 1735445, 1988962, 2355017, 3955080, 6361812 and 34 more]; CPT1B [PMID 44, 1735445, 1988962, 2355017, 3955080, 6361812 and 34 more]; CPT1C [PMID 44, 1735445, 1988962, 2355017, 3955080, 6361812 and 34 more]; CPT2 [PMID 44, 1735445, 1988962, 2355017, 3955080, 6361812 and 34 more]; CRAT [PMID 1735445, 1988962, 2355017, 3759988, 6361812, 7654220 and 4 more]; CROT [PMID 2005, 1735445, 1988962, 2355017, 6361812, 7829107 and 5 more].
IDH1 catalyses a step that follows the step catalysed by DGAT1 [PMID 1735445, 1988962, 2355017, 6361812, 7892212, 11481335]; DGAT2 [PMID 1735445, 1988962, 2355017, 6361812, 7892212, 11481335]; EHHADH [PMID 1735445, 1988962, 2355017, 6361812, 7892212]; ELOVL1 [PMID 1735445, 1988962, 2355017, 6361812, 7892212, 10970790]; ELOVL4 [PMID 1735445, 1988962, 2355017, 6361812, 7892212, 11138005 and 1 more]; ENPP1 [PMID 1735445, 1988962, 2355017, 3741411, 6361812, 6884990 and 5 more]; FASN [PMID 1735445, 1988962, 2355017, 2669958, 4424886, 4441366 and 12 more]; GLUD2 [PMID 3368458, 9866202, 12324473, 16489927]; GNPAT [PMID 1735445, 1988962, 2355017, 6361812, 7892212, 9459311]; GNPNAT1 [PMID 1735445, 1988962, 2355017, 6361812, 7892212]; GOT2 [PMID 754189, 1973834, 3346220, 6930651, 9866202, 15189131 and 1 more]; GPAT4 [PMID 1735445, 1988962, 2355017, 6361812, 7892212]; GPD2 [PMID 1735445, 1924964, 1988962, 2009071, 2355017, 2884217 and 4 more]; HIBCH [PMID 1735445, 1988962, 2355017, 6361812, 7892212, 8824301]; HMGCR [PMID 1735445, 1988962, 2355017, 2991281, 6361812, 6833883 and 3 more]; HMGCS1 [PMID 1358203, 1735445, 1988962, 2355017, 6361812, 7892212]; HMGCS2 [PMID 1358203, 1735445, 1988962, 2355017, 6361812, 7892212]; HSD17B4 [PMID 1735445, 1988962, 2355017, 6361812, 7892212]; IDH2 [PMID 8187868, 9866202, 12234803, 16489927]; IDH3A [PMID 9866202, 10601238, 14555658, 16489927]; IDH3B [PMID 9866202, 10601238, 14555658, 16489927]; IDH3G [PMID 9866202, 10601238, 14555658, 16489927]; IREB2 [PMID 10419470, 10521434, 17244191, 17244192]; LEFTY1 [PMID 438652, 1735445, 1988962, 2355017, 6173037, 6361812 and 4 more]; MAN1C1 [PMID 319948, 894284, 3003502, 4436326, 5114531, 9866202 and 1 more].
IDH1 catalyses a step that follows the step catalysed by MARK1 [PMID 1735445, 1988962, 2355017, 6361812, 7892212]; MOGAT1 [PMID 1735445, 1988962, 2355017, 6361812, 7892212]; MOGAT2 [PMID 1735445, 1988962, 2355017, 6361812, 7892212]; NME1 [PMID 319948, 894284, 1296212, 1735445, 1988962, 2355017 and 11 more]; NME1-NME2 [PMID 319948, 894284, 1296212, 1735445, 1988962, 2355017 and 11 more]; NME2 [PMID 319948, 894284, 1296212, 1735445, 1988962, 2355017 and 11 more]; NME3 [PMID 319948, 894284, 1296212, 1735445, 1988962, 2355017 and 11 more]; NME4 [PMID 319948, 894284, 1296212, 1735445, 1988962, 2355017 and 11 more]; NME5 [PMID 319948, 894284, 1296212, 1735445, 1988962, 2355017 and 11 more]; NME6 [PMID 319948, 894284, 1296212, 1735445, 1988962, 2355017 and 11 more]; NME7 [PMID 319948, 894284, 1296212, 1735445, 1988962, 2355017 and 11 more]; NUDT12 [PMID 1735445, 1988962, 2355017, 3741411, 6361812, 6884990 and 5 more]; OAT [PMID 9514741, 9866202, 16489927]; PFKL [PMID 1735445, 1988962, 2355017, 6361812, 7892212]; PFKM [PMID 1735445, 1988962, 2355017, 6361812, 7892212]; PFKP [PMID 1735445, 1988962, 2355017, 6361812, 7892212]; PIGW [PMID 1735445, 1988962, 2355017, 6361812, 7892212, 14517336]; PKLR [PMID 319948, 894284, 1296212, 1735445, 1988962, 2355017 and 11 more]; PKM [PMID 319948, 894284, 1296212, 1735445, 1988962, 2355017 and 11 more]; PPCDC [PMID 438652, 1735445, 1988962, 2355017, 6173037, 6361812 and 4 more]; PYCR1 [PMID 438652, 1735445, 1988962, 2355017, 6173037, 6361812 and 4 more]; PYCR2 [PMID 438652, 1735445, 1988962, 2355017, 6173037, 6361812 and 4 more]; PYCR3 [PMID 438652, 1735445, 1988962, 2355017, 6173037, 6361812 and 4 more]; SAT1 [PMID 1735445, 1988962, 2355017, 6361812, 7892212, 12803540]; SAT2 [PMID 1735445, 1988962, 2355017, 6361812, 7892212, 12803540].
IDH1 catalyses a step that follows the step catalysed by SLC22A5 [PMID 1735445, 1988962, 2355017, 6361812, 7892212, 9933568 and 2 more]; SLC25A11 [PMID 4687397, 8597574, 9866202, 14598172, 16489927, 16920706 and 3 more]; SLC25A16 [PMID 1735445, 1988962, 2355017, 6361812, 7892212, 14598172]; SLC25A20 [PMID 1735445, 1988962, 2355017, 6361812, 7892212, 14598172]; SLC25A21 [PMID 9866202, 11083877, 16489927, 19935646]; SLC27A2 [PMID 1735445, 1988962, 2355017, 6361812, 7892212, 9784915 and 1 more]; SLC27A5 [PMID 1735445, 1988962, 2355017, 6361812, 6639941, 7892212]; SLC33A1 [PMID 1735445, 1988962, 2355017, 6361812, 7892212]; SOAT1 [PMID 1735445, 1988962, 2355017, 6361812, 7892212, 8407899 and 1 more]; SOAT2 [PMID 1735445, 1988962, 2355017, 6361812, 7892212]; SPTLC1 [PMID 1735445, 1988962, 2355017, 6361812, 7892212]; SPTLC2 [PMID 1735445, 1988962, 2355017, 6361812, 7892212]; TAT [PMID 1973834, 9866202, 16489927]; XDH [PMID 9866202, 10521434, 16489927, 18484410].
IDH1 catalyses a step that precedes the step catalysed by AACS [PMID 1735445, 1988962, 2355017, 6361812, 7892212, 10843999 and 1 more]; ABAT [PMID 7721088, 7851425, 9866202, 10407778, 11238307, 15173171 and 2 more]; ABCD1 [PMID 9866202, 14598172, 16489927]; ACAA1 [PMID 1679347, 1735445, 1988962, 2355017, 3821403, 6361812 and 32 more]; ACAA2 [PMID 1735445, 1988962, 2355017, 6361812, 7892212, 8584017]; ACAT1 [PMID 1735445, 1988962, 2355017, 6361812, 7892212, 8584017]; ACAT2 [PMID 1735445, 1988962, 2355017, 6361812, 7892212, 8584017]; ACLY [PMID 1735445, 1988962, 2295639, 2355017, 6361812, 7892212]; ACO1 [PMID 8087205, 9866202, 16489927]; ACO2 [PMID 8087205, 9866202, 16489927]; ACOT12 [PMID 238571, 1735445, 1988962, 2355017, 2901103, 6361812 and 3 more]; ACOT4 [PMID 1735445, 1988962, 2355017, 6361812, 7892212, 9153233 and 9 more]; ACOT6 [PMID 1735445, 1988962, 2355017, 6361812, 7892212, 9153233 and 9 more]; ACOT8 [PMID 1121274, 1735445, 1988962, 2355017, 3746130, 6361812 and 13 more]; ACOX1 [PMID 1735445, 1988962, 2355017, 3821403, 6361812, 7876265 and 13 more]; ACOX3 [PMID 1679347, 1735445, 1988962, 2355017, 6361812, 7487879 and 5 more]; ACP2 [PMID 1735445, 1988962, 2355017, 3741411, 6361812, 6884990 and 5 more]; ACP3 [PMID 1735445, 1988962, 2355017, 3741411, 6361812, 6884990 and 5 more]; ACP5 [PMID 1735445, 1988962, 2355017, 3741411, 6361812, 6884990 and 5 more]; ACP6 [PMID 1735445, 1988962, 2355017, 3741411, 6361812, 6884990 and 5 more]; ACSBG2 [PMID 1735445, 1988962, 2355017, 6361812, 7892212, 16868315 and 1 more]; ACSL1 [PMID 1531127, 1735445, 1988962, 2355017, 6361812, 7892212 and 7 more]; ACSL3 [PMID 1531127, 1735445, 1988962, 2355017, 6361812, 7892212 and 7 more]; ACSL4 [PMID 1735445, 1988962, 2355017, 6361812, 7892212, 9784915 and 6 more]; ACSL5 [PMID 1531127, 1735445, 1988962, 2355017, 6361812, 7892212 and 7 more].
IDH1 catalyses a step that precedes the step catalysed by ACSS2 [PMID 1735445, 1988962, 2355017, 6361812, 7892212, 10843999 and 1 more]; AGPAT4 [PMID 1735445, 1988962, 2355017, 6361812, 7892212, 8132483 and 1 more]; AKR1A1 [PMID 319948, 894284, 3003502, 4436326, 5114531, 12009299 and 1 more]; AKR1B1 [PMID 319948, 894284, 3003502, 4436326, 5114531, 12009299 and 1 more]; ALDH1A3 [PMID 1735445, 1988962, 2355017, 6361812, 6884990, 7892212 and 1 more]; ALDH1B1 [PMID 9866202, 10521434, 16489927]; ALDH2 [PMID 9866202, 10521434, 16489927]; ALDH3A1 [PMID 1735445, 1988962, 2355017, 6361812, 6884990, 7892212 and 1 more]; ALDH3A2 [PMID 9866202, 10521434, 16489927]; ALDH3B1 [PMID 1735445, 1988962, 2355017, 6361812, 6884990, 7892212 and 1 more]; ALDH3B2 [PMID 1735445, 1988962, 2355017, 6361812, 6884990, 7892212 and 1 more]; ALDH4A1 [PMID 454616, 2088925, 9866202, 15663181, 16489927]; ALDH7A1 [PMID 9866202, 10521434, 16489927]; ALDH9A1 [PMID 9866202, 10521434, 16489927]; ALDOB [PMID 1735445, 1988962, 2355017, 6361812, 7892212]; ALDOC [PMID 1735445, 1988962, 2355017, 6361812, 7892212]; ALPG [PMID 1735445, 1988962, 2355017, 3741411, 6361812, 6884990 and 5 more]; ALPI [PMID 1735445, 1988962, 2355017, 3741411, 6361812, 6884990 and 5 more]; ALPL [PMID 1735445, 1988962, 2355017, 3741411, 6361812, 6884990 and 5 more]; ALPP [PMID 1735445, 1988962, 2355017, 3741411, 6361812, 6884990 and 5 more]; BAAT [PMID 1735445, 1988962, 2355017, 6361812, 7892212, 9153233 and 11 more]; BBOX1 [PMID 319948, 894284, 3003502, 4436326, 5114531, 6497835 and 5 more]; BCAT1 [PMID 319948, 894284, 3003502, 4436326, 5114531, 6933702 and 5 more]; BCAT2 [PMID 6933702, 9165094, 9866202, 11170829, 15173171, 16489927]; CFAP410 [PMID 1735445, 1988962, 2355017, 6361812, 7892212].
IDH1 catalyses a step that precedes the step catalysed by CHAT [PMID 1735445, 1988962, 2355017, 6361812, 7892212, 10861222]; CPT1A [PMID 44, 1735445, 1988962, 2355017, 3955080, 6361812 and 34 more]; CPT1B [PMID 44, 1735445, 1988962, 2355017, 3955080, 6361812 and 34 more]; CPT1C [PMID 44, 1735445, 1988962, 2355017, 3955080, 6361812 and 34 more]; CPT2 [PMID 44, 1735445, 1988962, 2355017, 3955080, 6361812 and 34 more]; CRAT [PMID 1735445, 1988962, 2355017, 3759988, 6361812, 7654220 and 4 more]; CROT [PMID 2005, 1735445, 1988962, 2355017, 6361812, 7829107 and 5 more]; CTPS1 [PMID 319948, 894284, 3003502, 4436326, 5114531]; DCTD [PMID 319948, 894284, 3003502, 4436326, 5114531, 7642519 and 1 more]; DLD [PMID 1542694, 9866202, 16489927]; DLST [PMID 1542694, 9866202, 16489927]; EGFR [PMID 1735445, 1988962, 2355017, 6361812, 7892212, 8132483 and 1 more]; EHHADH [PMID 1679347, 1735445, 1988962, 2355017, 6361812, 7487879 and 5 more]; ELOVL1 [PMID 1735445, 1988962, 2355017, 6361812, 7892212, 10970790]; ELOVL2 [PMID 1735445, 1988962, 2355017, 6361812, 7892212, 8132483 and 1 more]; ELOVL5 [PMID 1735445, 1988962, 2355017, 6361812, 7892212, 8132483 and 1 more]; ELOVL6 [PMID 1735445, 1988962, 2355017, 6361812, 7892212, 8132483 and 1 more]; ENPP1 [PMID 1735445, 1988962, 2355017, 3741411, 6361812, 6884990 and 5 more]; ESCO1 [PMID 1735445, 1988962, 2355017, 6361812, 7892212, 8132483 and 1 more]; ESCO2 [PMID 1735445, 1988962, 2355017, 6361812, 7892212, 8132483 and 1 more]; FASN [PMID 319948, 894284, 1735445, 1988962, 2355017, 3003502 and 17 more]; GLUD2 [PMID 3368458, 9866202, 12324473, 16489927]; GLUL [PMID 319948, 894284, 3003502, 4436326, 5114531]; GLYCTK [PMID 1735445, 1988962, 2355017, 4561013, 6361812, 7892212 and 1 more]; GOT1 [PMID 319948, 894284, 2225456, 2241899, 3003502, 3346220 and 11 more].
IDH1 catalyses a step that precedes the step catalysed by GOT2 [PMID 754189, 1973834, 3346220, 6930651, 9866202, 15173171 and 5 more]; GPD2 [PMID 1735445, 1924964, 1988962, 2009071, 2355017, 2884217 and 4 more]; GPT [PMID 319948, 894284, 1931970, 3003502, 4436326, 5114531 and 5 more]; GPT2 [PMID 319948, 894284, 3003502, 4436326, 5114531, 9866202 and 4 more]; HADHB [PMID 1735445, 1988962, 2355017, 6361812, 7892212, 8584017]; HIBCH [PMID 319948, 894284, 3003502, 3888072, 4436326, 5114531]; HSD17B4 [PMID 1679347, 1735445, 1988962, 2355017, 3821403, 6361812 and 20 more]; HYAL3 [PMID 1735445, 1988962, 2355017, 6361812, 7892212, 8132483 and 1 more]; IDH2 [PMID 8187868, 9866202, 10521434, 12234803, 16489927]; KYAT1 [PMID 319948, 894284, 3003502, 4436326, 5114531, 8908429 and 7 more]; LEFTY1 [PMID 438652, 1735445, 1988962, 2355017, 6173037, 6361812 and 4 more]; LGSN [PMID 319948, 894284, 3003502, 4436326, 5114531]; LPGAT1 [PMID 1735445, 1988962, 2355017, 6361812, 7892212, 8132483 and 1 more]; MARK1 [PMID 1735445, 1988962, 2355017, 6361812, 7892212]; MBOAT2 [PMID 1735445, 1988962, 2355017, 6361812, 7892212, 8132483 and 1 more]; MBOAT7 [PMID 1735445, 1988962, 2355017, 6361812, 7892212, 8132483 and 1 more]; MYO5B [PMID 1735445, 1988962, 2355017, 6361812, 7892212, 8584017]; NME1 [PMID 1735445, 1988962, 2355017, 6361812, 7892212]; NME1-NME2 [PMID 1735445, 1988962, 2355017, 6361812, 7892212]; NME2 [PMID 1735445, 1988962, 2355017, 6361812, 7892212]; NME3 [PMID 1735445, 1988962, 2355017, 6361812, 7892212]; NME4 [PMID 1735445, 1988962, 2355017, 6361812, 7892212]; NME5 [PMID 1735445, 1988962, 2355017, 6361812, 7892212]; NME6 [PMID 1735445, 1988962, 2355017, 6361812, 7892212]; NME7 [PMID 1735445, 1988962, 2355017, 6361812, 7892212].
IDH1 catalyses a step that precedes the step catalysed by NUDT12 [PMID 1735445, 1988962, 2355017, 3741411, 6361812, 6884990 and 5 more]; OAT [PMID 9514741, 9866202, 16489927]; OGDH [PMID 1542694, 9866202, 16489927]; OXSM [PMID 1735445, 1988962, 2355017, 6361812, 7892212, 8132483 and 1 more]; PDHX [PMID 1542694, 9866202, 16489927]; PFKL [PMID 1735445, 1988962, 2355017, 6361812, 7892212]; PFKM [PMID 1735445, 1988962, 2355017, 6361812, 7892212]; PFKP [PMID 1735445, 1988962, 2355017, 6361812, 7892212]; PHYH [PMID 8954107, 9326940, 9565335, 9866202, 10521434, 10767344 and 5 more]; PKLR [PMID 1735445, 1988962, 2355017, 6361812, 7892212]; PKM [PMID 1735445, 1988962, 2355017, 6361812, 7892212]; PLOD1 [PMID 319948, 894284, 3003502, 4436326, 5114531, 10521434]; PLOD3 [PMID 319948, 894284, 3003502, 4436326, 5114531, 10521434]; PNPLA3 [PMID 1735445, 1988962, 2355017, 6361812, 7892212, 8132483 and 1 more]; PNPO [PMID 319948, 894284, 3003502, 4436326, 5114531, 6380540]; PPCDC [PMID 438652, 1735445, 1988962, 2355017, 6173037, 6361812 and 4 more]; PYCR1 [PMID 438652, 1735445, 1988962, 2355017, 6173037, 6361812 and 4 more]; PYCR2 [PMID 438652, 1735445, 1988962, 2355017, 6173037, 6361812 and 4 more]; PYCR3 [PMID 438652, 1735445, 1988962, 2355017, 6173037, 6361812 and 4 more]; RHBG [PMID 319948, 894284, 1417776, 3003502, 4436326, 5114531 and 6 more]; SCP2 [PMID 1703300, 1735445, 1988962, 2355017, 6361812, 7892212 and 1 more]; SLC12A1 [PMID 319948, 894284, 3003502, 4436326, 5114531, 7629105 and 4 more]; SLC12A4 [PMID 319948, 894284, 3003502, 4436326, 5114531, 8663127 and 5 more]; SLC12A6 [PMID 319948, 894284, 3003502, 4436326, 5114531, 8663127 and 5 more]; SLC12A7 [PMID 319948, 894284, 3003502, 4436326, 5114531, 8663127 and 5 more].
IDH1 catalyses a step that precedes the step catalysed by SLC13A3 [PMID 319948, 894284, 3003502, 4436326, 5114531, 10099705 and 2 more]; SLC22A4 [PMID 1735445, 1988962, 2355017, 6361812, 7892212, 12883891]; SLC22A5 [PMID 1735445, 1988962, 2355017, 6361812, 7892212, 9933568 and 2 more]; SLC24A2 [PMID 319948, 894284, 3003502, 4436326, 5114531, 9478004 and 5 more]; SLC25A11 [PMID 319948, 894284, 3003502, 4436326, 5114531, 9866202 and 3 more]; SLC25A16 [PMID 1735445, 1988962, 2355017, 6361812, 7892212, 14598172]; SLC25A21 [PMID 319948, 894284, 3003502, 4436326, 5114531, 9866202 and 3 more]; SLC27A2 [PMID 1735445, 1988962, 2355017, 6361812, 7892212, 9784915 and 11 more]; SLC27A3 [PMID 1735445, 1988962, 2355017, 6361812, 7892212, 16357361 and 3 more]; SLC27A4 [PMID 9, 2009, 1735445, 1988962, 2355017, 6361812 and 8 more]; SLC27A5 [PMID 1735445, 1988962, 2355017, 6361812, 6639941, 7892212 and 4 more]; SLC27A6 [PMID 1735445, 1988962, 2355017, 6361812, 7892212, 16357361 and 3 more]; SLC33A1 [PMID 1735445, 1988962, 2355017, 6361812, 7892212, 8132483 and 1 more]; SLC7A9 [PMID 319948, 894284, 3003502, 4436326, 5114531, 10521434 and 1 more]; SLC9A1 [PMID 319948, 894284, 2536298, 2581505, 3003502, 4436326 and 6 more]; SLC9A2 [PMID 319948, 894284, 2536298, 2581505, 3003502, 4436326 and 6 more]; SLC9A3 [PMID 319948, 894284, 2536298, 2581505, 3003502, 4436326 and 6 more]; TAFAZZIN [PMID 1735445, 1988962, 2355017, 6361812, 7892212, 8132483 and 1 more]; TAT [PMID 1973834, 6128088, 7999802, 9866202, 10521434, 11083877 and 5 more]; TMLHE [PMID 319948, 627563, 894284, 3003502, 4436326, 5114531 and 4 more]; TUBA8 [PMID 1735445, 1988962, 2355017, 3821403, 6361812, 7876265 and 14 more]; XDH [PMID 9866202, 10521434, 16489927, 18484410].
IDH1 controls consumption of (R)-carnitine [PMID 1735445, 1988962, 2355017, 6361812, 7892212]; 2-oxoglutaramate [PMID 319948, 894284, 3003502, 4436326, 5114531]; 2-oxoglutarate(2-) [PMID 9866202, 16489927, 19935646]; arachidonoyl-CoA(4-) [PMID 1735445, 1988962, 2355017, 6361812, 7892212]; coenzyme A(4-) [PMID 1735445, 1988962, 2355017, 6361812, 7892212]; isocitrate(3-) [PMID 10521434]; oxalatosuccinate(3-) [PMID 9866202, 16489927]; palmitoleoyl-CoA(4-) [PMID 1735445, 1988962, 2355017, 6361812, 7892212].
IDH1 controls production of (R)-carnitine [PMID 1735445, 1988962, 2355017, 6361812, 7892212]; 2-oxoglutarate(2-) [PMID 319948, 894284, 3003502, 4436326, 5114531, 9866202 and 4 more]; ammonium [PMID 319948, 894284, 3003502, 4436326, 5114531]; coenzyme A(4-) [PMID 1735445, 1988962, 2355017, 6361812, 7892212]; oxalatosuccinate(3-) [PMID 9866202, 16489927]; palmitoleoyl-CoA(4-) [PMID 1735445, 1988962, 2355017, 6361812, 7892212].